R3HDM4 (Homo sapiens): relations recorded in Comparative Toxicogenomics Database

R3HDM4 is affected by N(alpha)-methyl-L-tryptophan [PMID 31054353]; benzo[a]pyrene [PMID 30157460]; bortezomib [PMID 20977926]; butan-1-ol [PMID 29432896]; cadmium dichloride [PMID 21457566]; cyclosporin A [PMID 25562108]; doxorubicin [PMID 29803840]; nickel atom [PMID 24768652, 25583101]; ozone [PMID 35430440]; paracetamol [PMID 22230336]; testosterone [PMID 33359661]; valproic acid [PMID 25979313, 29154799].